MNXR196623: 3-oxo-5alpha-steroid 4-dehydrogenase (NADP(+))

Reaction: (22R,23R)-22,23-dihydroxycampest-4-en-3-one + H(+) + NADPH = NADP(+) + 3-dehydro-6-deoxoteasterone
Mass and charge balanced.
Compounds:
- (22R,23R)-22,23-dihydroxycampest-4-en-3-one (MNXM1371908; chebi:80402), C28H46O3, charge 0, SMILES CC(C)[C@H](C)[C@@H](O)[C@H](O)[C@@H](C)[C@H]1CC[C@H]2[C@@H]3CCC4=CC(=O)CC[C@]4(C)[C@H]3CC[C@]12C
- H(+) (MNXM1; mnx:PROTON), H, charge 1, SMILES [H+]
- NADPH (MNXM738702; chebi:57783), C21H26N7O17P3, charge -4, SMILES NC(=O)C1=CN([C@@H]2O[C@H](COP(=O)([O-])OP(=O)([O-])OC[C@H]3O[C@@H](N4C=NC5=C4N=CN=C5N)[C@H](OP(=O)([O-])[O-])[C@@H]3O)[C@@H](O)[C@H]2O)C=CC1
- NADP(+) (MNXM5; chebi:58349), C21H25N7O17P3, charge -3, SMILES NC(=O)C1=CC=C[N+]([C@@H]2O[C@H](COP(=O)([O-])OP(=O)([O-])OC[C@H]3O[C@@H](N4C=NC5=C4N=CN=C5N)[C@H](OP(=O)([O-])[O-])[C@@H]3O)[C@@H](O)[C@H]2O)=C1
- 3-dehydro-6-deoxoteasterone (MNXM732213; chebi:20710), C28H48O3, charge 0, SMILES CC(C)[C@H](C)[C@@H](O)[C@H](O)[C@@H](C)[C@H]1CC[C@H]2[C@@H]3CC[C@H]4CC(=O)CC[C@]4(C)[C@H]3CC[C@]12C
EC numbers: 1.3.1.22 (3-oxo-5alpha-steroid 4-dehydrogenase (NADP(+)))

The same reaction in each source database:
- MetaCyc RXN-11534: 3-dehydro-6-deoxoteasterone + NADP+ <= (22R,23R)-22,23-dihydroxy-campest-4-en-3-one + NADPH + H+
- Rhea 69991: 3-dehydro-6-deoxoteasterone + NADP(+) = (22R,23R)-22,23-dihydroxycampest-4-en-3-one + NADPH + H(+)
